(5Z,8Z,11Z)-tetradecatrienoyl-CoA + oxidized [electron-transfer flavoprotein] + H(+) = (2E,5Z,8Z,11Z)-tetradecatetraenoyl-CoA + reduced [electron-transfer flavoprotein]
Rhea reaction RHEA:84603

Left side:
- (5Z,8Z,11Z)-tetradecatrienoyl-CoA [(5Z,8Z,11Z)-tetradecatrienoyl-CoA(4−)]: CHEBI:233795; formula C35H52N7O17P3S, charge -4; SMILES CC/C=C\C/C=C\C/C=C\CCCC(=O)SCCNC(=O)CCNC(=O)[C@H](O)C(C)(C)COP(=O)([O-])OP(=O)([O-])OC[C@H]1O[C@@H](n2cnc3c(N)ncnc32)[C@H](O)[C@@H]1OP(=O)([O-])[O-]
- oxidized [electron-transfer flavoprotein]: GENERIC:10685; reactive part FAD (CHEBI:57692)
- H(+) [hydron]: CHEBI:15378; formula H, charge 1; SMILES [H+]
Right side:
- (2E,5Z,8Z,11Z)-tetradecatetraenoyl-CoA [(2E,5Z,8Z,11Z)-tetradecatetraenoyl-CoA(4−)]: CHEBI:233796; formula C35H50N7O17P3S, charge -4; SMILES CC/C=C\C/C=C\C/C=C\C/C=C/C(=O)SCCNC(=O)CCNC(=O)[C@H](O)C(C)(C)COP(=O)([O-])OP(=O)([O-])OC[C@H]1O[C@@H](n2cnc3c(N)ncnc32)[C@H](O)[C@@H]1OP(=O)([O-])[O-]
- reduced [electron-transfer flavoprotein]: GENERIC:10686; reactive part FADH2 (CHEBI:58307)
Reaction SMILES (left to right): CC/C=C\C/C=C\C/C=C\CCCC(=O)SCCNC(=O)CCNC(=O)[C@H](O)C(C)(C)COP(=O)([O-])OP(=O)([O-])OC[C@H]1O[C@@H](N2C=NC3=C2N=CN=C3N)[C@H](O)[C@@H]1OP(=O)([O-])[O-].CC1=CC2=C(C=C1C)N(C[C@H](O)[C@H](O)[C@H](O)COP(=O)([O-])OP(=O)([O-])OC[C@H]1O[C@@H](N3C=NC4=C3N=CN=C4N)[C@H](O)[C@@H]1O)C1=NC(=O)[N-]C(=O)C1=N2.[H+]>>CC/C=C\C/C=C\C/C=C\C/C=C/C(=O)SCCNC(=O)CCNC(=O)[C@H](O)C(C)(C)COP(=O)([O-])OP(=O)([O-])OC[C@H]1O[C@@H](N2C=NC3=C2N=CN=C3N)[C@H](O)[C@@H]1OP(=O)([O-])[O-].CC1=CC2=C(C=C1C)N(C[C@H](O)[C@H](O)[C@H](O)COP(=O)([O-])OP(=O)([O-])OC[C@H]1O[C@@H](N3C=NC4=C3N=CN=C4N)[C@H](O)[C@@H]1O)C1=C(N2)C(=O)NC(=O)N1
Status: preliminary, chemically balanced.
Gene Ontology function: GO:0004466 long-chain fatty acyl-CoA dehydrogenase activity
Comment: Inferred from experimental evidence in parent RHEA:17721.
Specific form of: a long-chain 2,3-saturated fatty acyl-CoA + oxidized [electron-transfer flavoprotein] + H(+) = a long-chain (2E)-enoyl-CoA + reduced [electron-transfer flavoprotein] (RHEA:17721)

Enzymes curated in Swiss-Prot (13 proteins, 6 organisms):
- Bos taurus (Bovine): ACADVL, Very long-chain specific acyl-CoA dehydrogenase, mitochondrial (P48818; physiological direction left-to-right; by similarity)
- Homo sapiens (Human): ACADL, Long-chain specific acyl-CoA dehydrogenase, mitochondrial (P28330; physiological direction left-to-right; curator inference; PMID:17564966); ACADVL, Very long-chain acyl-CoA dehydrogenase, mitochondrial (P49748; physiological direction left-to-right; curator inference; PMID:17564966); ACAD9, Complex I assembly factor ACAD9, mitochondrial (Q9H845; physiological direction left-to-right; curator inference; PMID:16020546, PMID:17564966)
- Macaca fascicularis (Crab-eating macaque) (Cynomolgus monkey): ACADL, Long-chain specific acyl-CoA dehydrogenase, mitochondrial (Q60HI0; physiological direction left-to-right; by similarity); ACADVL, Very long-chain specific acyl-CoA dehydrogenase, mitochondrial (Q8HXY7; physiological direction left-to-right; by similarity)
- Mus musculus (Mouse): Acadvl, Very long-chain specific acyl-CoA dehydrogenase, mitochondrial (P50544; physiological direction left-to-right; by similarity); Acadl, Long-chain specific acyl-CoA dehydrogenase, mitochondrial (P51174; physiological direction left-to-right; by similarity); Acad9, Complex I assembly factor ACAD9, mitochondrial (Q8JZN5; physiological direction left-to-right; by similarity)
- Rattus norvegicus (Rat): Acad9, Complex I assembly factor ACAD9, mitochondrial (B1WC61; physiological direction left-to-right; by similarity); Acadl, Long-chain specific acyl-CoA dehydrogenase, mitochondrial (P15650; physiological direction left-to-right; by similarity); Acadvl, Very long-chain specific acyl-CoA dehydrogenase, mitochondrial (P45953; physiological direction left-to-right; by similarity)
- Sus scrofa (Pig): ACADL, Long-chain specific acyl-CoA dehydrogenase, mitochondrial (P79274; physiological direction left-to-right; by similarity)

Literature: PMID:26474213
